Reaction: aurachin-C-epoxide mutase
KEGG reaction R11386

Equation:
Aurachin C epoxide <=> 4-Hydroxy-2-methyl-3-oxo-4-[(2E,6E)-farnesyl]-3,4-dihydroquinoline 1-oxide

Compounds:
- 4-Hydroxy-2-methyl-3-oxo-4-[(2E,6E)-farnesyl]-3,4-dihydroquinoline 1-oxide (C21141, C25H33NO3)
- Aurachin C epoxide (C21331, C25H33NO3)

Substrate-product pairs:
- 4-Hydroxy-2-methyl-3-oxo-4-[(2E,6E)-farnesyl]-3,4-dihydroquinoline 1-oxide / Aurachin C epoxide (RC03424)

Enzymes:
- aurachin C monooxygenase/isomerase (EC 1.14.13.222)

Comment:
- the second step of two-step reaction (see R11382, R11384+R11386)
- the second step of two-step reaction (see R11383, R11385+R11386)
